The Rates of Protein Synthesis and Degradation Account for the Differential Response of Neurons to Spaced and Massed Training Protocols
The Rates of Protein Synthesis and Degradation Account for the Differential Response of Neurons to Spaced and Massed Training Protocols. Faisal Naqib, et al. PLoS Comput Biol. 2011 Dec;7(12):e1002324. PMC3248386, F2

The maroon network describes the translocation of PKC to the plasma membrane and its subsequent dissociation from the membrane. The module denoted in black represents the homologous desensitization pathway. The blue network defines the PKA mediated desensitization of PKC Apl II. The red network illustrates the AD pathway responsible for the rescuing PKC from desensitization. Finally the D pathway, which is antagonistic to the AD pathway and causes the increase in desensitization, is specified by the green network. In green are the additional roles of AD needed to counteract D during massed training.
